# trans-cinnamate 4-monooxygenase
KEGG ortholog K00487
Symbol: CYP73A
EC: 1.14.14.91

Reactions catalysed
* trans-Cinnamate + [Reduced NADPH---hemoprotein reductase] + Oxygen <=> 4-Coumarate + [Oxidized NADPH---hemoprotein reductase] + H2O (R02253)
* Cinnamoyl-CoA + [Reduced NADPH---hemoprotein reductase] + Oxygen <=> p-Coumaroyl-CoA + [Oxidized NADPH---hemoprotein reductase] + H2O (R08815)

Pathways
* Ubiquinone and other terpenoid-quinone biosynthesis (map00130)
* Phenylpropanoid biosynthesis (map00940)
* Flavonoid biosynthesis (map00941)
* Stilbenoid, diarylheptanoid and gingerol biosynthesis (map00945)
* Metabolic pathways (map01100)
* Biosynthesis of secondary metabolites (map01110)
* Degradation of aromatic compounds (map01220)

Modules
* Monolignol biosynthesis, phenylalanine/tyrosine => monolignol (M00039)
* Flavanone biosynthesis, phenylalanine => naringenin (M00137)

Functional classification
* KEGG Orthology (KO) > Brite Hierarchies > Protein families: metabolism > Cytochrome P450
* Enzymes > 1. Oxidoreductases > 1.14  Acting on paired donors, with incorporation or reduction of molecular oxygen > 1.14.14  With reduced flavin or flavoprotein as one donor, and incorporation of one atom of oxygen into the other donor > 1.14.14.91  trans-cinnamate 4-monooxygenase
* Cytochrome P450 > Cytochrome P450, plant type > CYP73 family

Genes in model organisms
* Arabidopsis thaliana (thale cress): C4H
* Oryza sativa japonica (Japanese rice): 4329324, 4329329, 4338409, 9270590

Cross-references
* GO: 0016710

References
* Mizutani M et al. Isolation of a cDNA and a genomic clone encoding cinnamate 4-hydroxylase from Arabidopsis and its expression manner in planta. Plant Physiol 113:755-63 (1997) PMID:9085571 [CYP73A5]
